3''-Deamino-3''-oxonicotianamine (cpd11173) in ModelSEED biochemistry

formula C12H16N2O7, charge -2, mass 300.0; SMILES O=C([O-])C(=O)CC[NH2+][C@@H](CCN1CC[C@H]1C(=O)[O-])C(=O)[O-]; InChIKey PSBHIGYNXQIUQY-YUMQZZPRSA-L

Synonyms: (2S)-1-{(3S)-3-carboxylato-3-[(3-carboxylato-3-oxopropyl)azaniumyl]propyl}azetidinium-2-carboxylate

KEGG C15486; MetaCyc CPD-7228; ChEBI 58685

Formed in:
- 2'-Deoxymugineic acid + NAD-P-OR-NOP <=> H+ + 3''-Deamino-3''-oxonicotianamine + NADH-P-OR-NOP (rxn16884, EC 1.1.1.285)
Consumed in:
- NADH + H+ + 3''-Deamino-3''-oxonicotianamine => NAD + 2'-Deoxymugineic acid (rxn04939, EC 1.1.1.285)
- NADPH + H+ + 3''-Deamino-3''-oxonicotianamine => NADP + 2'-Deoxymugineic acid (rxn04940, EC 1.1.1.285)
- L-Glutamate + 3''-Deamino-3''-oxonicotianamine => 2-Oxoglutarate + Nicotianamine (rxn05037, EC 2.6.1.80)
- NADP + 3 H+ + 3''-Deamino-3''-oxonicotianamine <=> NADPH + 2'-Deoxymugineic acid (rxn38998, EC 1.1.1.285)
- NAD + 3 H+ + 3''-Deamino-3''-oxonicotianamine <=> NADH + 2'-Deoxymugineic acid (rxn38999, EC 1.1.1.285)